PdxQ3 regulon
Streptomyces scabiei 87.22, RegPrecise 3

Biological process: Pyridoxine/pyridoxal homeostasis
Regulator family: GntR/MocR
Regulator locus tag: SCAB_44761
Regulog: PdxQ3 - Streptomycetaceae
Regulator type: Transcription factor
Size: 1 genes in 1 operons
Method: comparative genomics reconstruction; positions are relative to the first gene's start codon

Regulated operons:
- COG0596. Site: ATTGCACC-(1)-AGGGCAAA-(6)-ATTGCACC at -60 (score 12). Genes: COG0596 (SCAB_44771): Predicted hydrolases or acyltransferases (alpha/beta hydrolase superfamily).
